MLN 8237
Homo sapiens, Comparative Toxicogenomics Database, MeSH C550258

MLN 8237 affects the activity of protein:
- ABCB1, ABCG2, CYP2C19, CYP2C8, CYP2C9, CYP2D6, CYP3A4 (PMID 34896433)

MLN 8237 results in decreased activity of protein:
- ABCC1 (PMID 34896433)
- AURKB (PMID 21291867)

MLN 8237 results in decreased expression of protein:
- MYCN (PMID 25174395)

MLN 8237 results in increased cleavage of protein:
- PARP1 (PMID 21291867)

Interactions in context:
- ABCB1 protein results in increased transport of MLN 8237 (PMID 34896433)
- [MLN 8237 affects the activity of ABCB1 protein] which affects the export of Daunorubicin (PMID 34896433)
- zosuquidar trihydrochloride inhibits the reaction [ABCB1 protein results in increased transport of MLN 8237] (PMID 34896433)
- [MLN 8237 results in decreased activity of ABCC1 protein] which results in decreased export of calcein AM (PMID 34896433)
- [MLN 8237 results in decreased activity of ABCC1 protein] which results in decreased export of Daunorubicin (PMID 34896433)
- [MLN 8237 results in decreased activity of ABCC1 protein] which results in increased susceptibility to Daunorubicin (PMID 34896433)
- [MLN 8237 affects the activity of ABCG2 protein] which affects the export of bisbenzimide ethoxide trihydrochloride (PMID 34896433)
- [MLN 8237 affects the activity of ABCG2 protein] which affects the export of Mitoxantrone (PMID 34896433)
- MLN 8237 results in decreased phosphorylation of and results in decreased activity of AURKA protein (PMID 21291867)

Effects on cell and tissue processes:
- Docetaxel promotes the reaction [MLN 8237 results in increased apoptotic process], in B-Lymphocytes, Cell Line, Tumor (PMID 21291867)
- MLN 8237 promotes the reaction [Docetaxel results in increased apoptotic process], in B-Lymphocytes, Cell Line, Tumor (PMID 21291867)
- MLN 8237 results in increased apoptotic process, in B-Lymphocytes, Cell Line, Tumor (PMID 21291867)
- MLN 8237 results in decreased cell cycle, in Breast, Cell Line, Tumor (PMID 21291867)
- MLN 8237 results in decreased cell cycle, in B-Lymphocytes, Cell Line, Tumor (PMID 21291867)
- [Docetaxel co-treated with MLN 8237] results in decreased cell population proliferation (PMID 21291867)
- MLN 8237 results in decreased cell population proliferation, in B-Lymphocytes, Cell Line, Tumor (PMID 21291867)
- MLN 8237 results in decreased cytokinesis, in Erythroid Cells (PMID 26724640)
